Drug: Afatinib dimaleate (USAN)
KEGG drug D09733
Also called: Afatinib maleate (JAN); Gilotrif (TN); Giotrif (TN)

Properties
Formula: C24H25ClFN5O3. (C4H4O4)2
Exact mass: 717.1849
Mol weight: 718.08

Efficacy
Antineoplastic, Receptor tyrosine kinase inhibitor

Diseases
Non-small cell lung cancer (EGFR mutation positive)

Targets
EGFR* [HSA_VAR:1956v2]
ERBB2 (HER2, CD340)
ERBB4 (HER4)

Pathways of the targets
MAPK signaling pathway (hsa04010)
ErbB signaling pathway (hsa04012)
Pathways in cancer (hsa05200)
Non-small cell lung cancer (hsa05223)

Networks
Non-small cell lung cancer (nt06266)

Metabolism
Transporter: ABCB1

Class
Antineoplastic
DG01918  Tyrosine kinase inhibitor
DG01917  Receptor tyrosine kinase inhibitor
DG03162  EGFR inhibitor
Transporter substrate
DG01665  ABCB1 substrate

Classification
Anatomical Therapeutic Chemical (ATC) classification > L ANTINEOPLASTIC AND IMMUNOMODULATING AGENTS > L01 ANTINEOPLASTIC AGENTS > L01E PROTEIN KINASE INHIBITORS > L01EB Epidermal growth factor receptor (EGFR) tyrosine kinase inhibitors > L01EB03 Afatinib
USP drug classification > Antineoplastics > Molecular Target Inhibitors > Epidermal Growth Factor Receptor Inhibitors > Afatinib
Therapeutic category of drugs in Japan > 4  Agents affecting cellular function > 42  Antineoplastics > 429  Miscellaneous > 4291  Other Antitumors
Drug groups > Antineoplastic > DG01918  Tyrosine kinase inhibitor > DG01917  Receptor tyrosine kinase inhibitor > DG03162  EGFR inhibitor > DG00717  Afatinib
Drug groups > Transporter substrate > DG01665  ABCB1 substrate > DG00717  Afatinib
Target-based classification of drugs > Protein kinases > Receptor tyrosine kinases (RTK) > EGFR family > EGFR* [HSA_VAR:1956v2]
Target-based classification of drugs > Protein kinases > Receptor tyrosine kinases (RTK) > EGFR family > ERBB2 (HER2, CD340)
Target-based classification of drugs > Protein kinases > Receptor tyrosine kinases (RTK) > EGFR family > ERBB4 (HER4)
New drug approvals in the USA [br08319.html] > New molecular entities and new therapeutic biological products
New drug approvals in Europe [br08329.html] > European public assessment reports (EPAR) authorised medicine
New drug approvals in Japan [br08318.html] > Drugs with new active ingredients
New drug approvals in the USA, Europe and Japan [br08328.html] > Approval dates by FDA, EMA and PMDA
Drug metabolizing enzymes and transporters [br08309.html] > Drug transporters
Pharmacogenomic biomarkers [br08341.html] > Somatic variations in targeted cancer therapies

Comment
Therapeutic category: 4291
ATC code: L01EB03
Chemical structure group: DG00717
Product (DG00717): D09733<JP/US>

Cross-references
PubChem: 124490473
ChEBI: 76003
LigandBox: D09733
